A compound

Properties:
Formula: C10H8ClN3O5
Exact mass: 285.0152
Mol weight: 285.6406

Reactions:
5-Amino-4-chloro-2-(2,3-dihydroxyphenyl)-3(2H)-pyridazinone + Oxygen <=> this compound (R04602, EC 1.13.11.36)

The compound described above: 5-Amino-4-chloro-2-(5-hydroxymuconoyl)-3(2H)-pyridazinone
KEGG compound C05155
Also called: 5-Amino-4-chloro-2-(2-hydroxymuconoyl)-3(2H)-pyridazinone

Comment:
5-Amino-4-chloro-2-(2-hydroxymuconoyl)-3(2H)-pyridazinone is named incorrectly.

Cross-references:
PubChem: 7572
ChEBI: 165497 17881
3DMET: B00758
NIKKAJI: J2.754.838E
